Reaction: 13,16,19-Docosatrienoic acid [side 1] = 13,16,19-Docosatrienoic acid [side 2]
Mass and charge balanced. Transport between compartments.
Compounds:
- 13,16,19-Docosatrienoic acid (MNXM729337; chebi:80549), C22H38O2, charge 0, SMILES CC/C=C/C/C=C/C/C=C/CCCCCCCCCCCC(=O)O

The same reaction in each source database:
- BiGG: 13Z,16Z,19Z-Docosatrienoic Acid [model boundary] = 13Z,16Z,19Z-Docosatrienoic Acid [extracellular]
- BiGG: 13Z,16Z,19Z-Docosatrienoic Acid [cytosol] = 13Z,16Z,19Z-Docosatrienoic Acid [extracellular]
- VMH: Docosatrienoic acid [extracellular] => Docosatrienoic acid [cytosol]
- VMH: Docosatrienoic acid [lysosome] => Docosatrienoic acid [cytosol]

Names: EX M00341; HMR 0384

Source identifiers: BiGG EX_M00341_e, BiGG HMR_0384, VMH HMR_0384, VMH HMR_9756
MetaNetX MNXR156603
